Organism: Homo sapiens

Regulation collected from pathway and interaction resources:
CCND1 (G1/S-specific cyclin-D1) induces transcription of [this gene product] [SIGNOR; PMID 20443831]
hsa-miR-330 targets the mRNA of [this gene product] [miRTarBase; PMID 27904681, 32801889]
Binding partners, no direction known: PNMA1 [HPRD, SPIKE; PMID 16169070, 16713569]

Intercellular roles and location: intracellular

Target: MSI1
Identifier: O43347
Protein name: RNA-binding protein Musashi homolog 1